Pathway figure: Schematic representation of sucrose roles along the hypothetical evolutionary pathway of cyanobacteria
Paper: Sucrose in Cyanobacteria: From a Salt-Response Molecule to Play a Key Role in Nitrogen Fixation. María A. Kolman, et al. Life (Basel). 2015 Mar;5(1):102-126. PMC4390843, F4

Caption: Schematic representation of sucrose roles along the hypothetical evolutionary pathway of cyanobacteria. The phylogenetic relationships among species are depicted according to rDNA 16S sequence analysis. Sucrose metabolism is likely to be originated in freshwater habitat and multiple sucrose synthesis genes might have been present in a cyanobacterial ancestor []. Sucrose synthesis is found in G. violaceus that has ancestral characteristics and diverged early within the radiation of cyanobacteria. A fusion of primordial GTD and PHD might have given rise to a hypothetical common-ancestral SPS (GTD-PHD) gene, which is found mostly in the marine Prochlorococcus/Synechococcus clade. Sucrose has been identified as a primary compatible solute in Prochlorococcus, and as secondary osmolyte in Synechococcus strains and in Synechocystis sp. PCC 6803 []. The involvement of sucrose in glycogen and polysaccharides production seems to be due to the emergence of SuS (dotted line), crucial in filamentous heterocyst-forming strains [,], as well as in strains (such as G. violaceus, Thermosynechococcus elongatus and Microcystis aeruginosa PCC 7806), where SuS are likely to be acquired by lateral gene transfer (dashed lines). In heterocystic strains, sucrose is a key molecule during nitrogen fixation and it was proposed as a carrier molecule to transport carbon along the filament. It is also involved in glycogen synthesis and in other polysaccharide accumulation. Plant sucrose metabolism has been acquired during the endosymbiotic origin of the chloroplast at the time of the cyanobacterial phylogenetic radiation.
